rutamarin
Mus musculus, Comparative Toxicogenomics Database, MeSH C022850

Rutamarin affects the localization of protein:
- Slc2a4 (PMID 22384078)

Rutamarin results in increased expression of mRNA:
- Slc2a4 (PMID 22384078)

Rutamarin results in increased expression of protein:
- Slc2a4 (PMID 22384078)

Interactions in context:
- rutamarin promotes the reaction [Dietary Fats results in increased expression of ADIPOQ mRNA] (PMID 22384078)
- rutamarin promotes the reaction [INS protein results in increased phosphorylation of AKT1 protein] (PMID 22384078)
- rutamarin promotes the reaction [INS protein results in increased phosphorylation of INSR protein] (PMID 22384078)
- rutamarin promotes the reaction [INS1 protein results in increased uptake of Glucose] (PMID 22384078)
- rutamarin promotes the reaction [Dietary Fats results in increased expression of PCK1 mRNA] (PMID 22384078)
- rutamarin promotes the reaction [Dietary Fats results in increased expression of SLC2A4 mRNA] (PMID 22384078)
